phenylethanol degradation

Organisms with evidence: Homo sapiens, Pseudomonas fluorescens, Escherichia coli str. K-12 substr. MG1655, Antirrhinum majus
Source: MetaCyc
The source copy stores no step order; order and directions below are inferred from shared metabolites.

Identifier: PWY-8162
Pathway class: Phenolic Compound Degradation
Expected taxonomic range: Metazoa; Bacteria

Reactions in order:
1. 2-phenylethanol + 2 oxidized c-type cytochrome => phenylacetaldehyde + 2 reduced c-type cytochrome + 2 H+ (EC 1.1.2.-; RXN-21540)
   enzyme: 2-phenylethanol dehydrogenase, gene not recorded
2. phenylacetaldehyde + H2O + NAD+ <=> phenylacetate + NADH + 2 H+ (EC 1.2.1.39; PHENDEHYD-RXN)
   enzyme: phenylacetaldehyde dehydrogenase [Homo sapiens], encoded by ALDH2 (P05091)
   enzyme: phenylacetaldehyde dehydrogenase [Pseudomonas fluorescens], encoded by styD (O06837)
   enzyme: phenylacetaldehyde dehydrogenase, encoded by peaE (B1N7H3)
   enzyme: phenylacetaldehyde dehydrogenase [Escherichia coli], encoded by feaB (b1385); inhibited by phenylacetaldehyde; located in cytosol
   enzyme: phenylacetaldehyde dehydrogenase [Homo sapiens], encoded by ALDH3A2 (P51648); located in peroxisomal membrane, endoplasmic reticulum
   enzyme: phenylacetaldehyde dehydrogenase [Antirrhinum majus], encoded by BALDH

Genes (6): ALDH2, styD, feaB, ALDH3A2, peaE, BALDH
